Scopolamine
KEGG drug group DG00065

## Class
- Neuropsychiatric agent
- DG01491  Muscarinic cholinergic receptor antagonist
- Gastrointestinal agent
- DG01762  Antiemetic

## Members
- D00138  Scopolamine (INN)  <US>
- D02071  Scopolamine hydrobromide (USP); Scopolamine hydrobromide hydrate (JP19)

## Comment
- ATC code: A04AD01 N05CM05 S01FA02
